SBML model, repository sybila/biodivine-boolean-models: Hamey2017 - Blood stem cell regulatory network

Hamey2017 - Blood stem cell regulatory network
This model is described in the article:
Reconstructing blood stem cell regulatory network models from single-cell molecular profiles
Fiona K. Hamey, Sonia Nestorowa, Sarah J. Kinston, David G. Kent, Nicola K. Wilson, and Berthold Göttgens
Proceedings of the National Academy of Sciences of the United States of America
Abstract:
Adult blood contains a mixture of mature cell types, each with specialized functions. Single hematopoietic stem cells (HSCs) have been functionally shown to generate all mature cell types for the lifetime of the organism. Differentiation of HSCs toward alternative lineages must be balanced at the population level by the fate decisions made by individual cells. Transcription factors play a key role in regulating these decisions and operate within organized regulatory programs that can be modeled as transcriptional regulatory networks. As dysregulation of single HSC fate decisions is linked to fatal malignancies such as leukemia, it is important to understand how these decisions are controlled on a cell-by-cell basis. Here we developed and applied a network inference method, exploiting the ability to infer dynamic information from single-cell snapshot expression data based on expression profiles of 48 genes in 2,167 blood stem and progenitor cells. This approach allowed us to infer transcriptional regulatory network models that recapitulated differentiation of HSCs into progenitor cell types, focusing on trajectories toward megakaryocyte–erythrocyte progenitors and lymphoid-primed multipotent progenitors. By comparing these two models, we identified and subsequently experimentally validated a difference in the regulation of nuclear factor, erythroid 2 (Nfe2) and core-binding factor, runt domain, alpha subunit 2, translocated to, 3 homolog (Cbfa2t3h) by the transcription factor Gata2. Our approach confirms known aspects of hematopoiesis, provides hypotheses about regulation of HSC differentiation, and is widely applicable to other hierarchical biological systems to uncover regulatory relationships.


Species
- Bptf: levels 0-1
- Cbfa2t3h: levels 0-1
- Erg: levels 0-1
- Ets1: levels 0-1
- Ets2: levels 0-1
- Etv6: levels 0-1
- Fli1: levels 0-1
- Gata1: levels 0-1
- Gata2: levels 0-1
- Gata3: levels 0-1
- Gfi1b: levels 0-1
- Hhex: levels 0-1
- Hoxa5: levels 0-1
- Hoxa9: levels 0-1
- Hoxb4: levels 0-1
- Ikzf1: levels 0-1
- Ldb1: levels 0-1
- Lmo2: levels 0-1
- Lyl1: levels 0-1
- Meis1: levels 0-1
- Mitf: levels 0-1
- Myb: levels 0-1
- Nfe2: levels 0-1
- Nkx2pt3: levels 0-1
- Notch: levels 0-1
- Pbx1: levels 0-1
- Prdm16: levels 0-1
- Runx1: levels 0-1
- Smarcc1: levels 0-1
- Tal1: levels 0-1
- Tcf7: levels 0-1

Logical rules
- Bptf: level 1 if Myb = 1 or Gata2 = 1 or Ikzf1 = 1 or Lmo2 = 1 or Erg = 1 or Smarcc1 = 1 or Nfe2 = 1; otherwise 0
   inputs: Erg (regulates), Gata2 (regulates), Ikzf1 (regulates), Lmo2 (regulates), Myb (regulates), Nfe2 (regulates), Smarcc1 (regulates)
- Cbfa2t3h: level 1 if Nfe2 = 1 or Myb = 1 or Meis1 = 1 or Ikzf1 = 1 or Gata2 = 1 or Fli1 = 1 or Gata1 = 1; otherwise 0
   inputs: Fli1 (regulates), Gata1 (regulates), Gata2 (regulates), Ikzf1 (regulates), Meis1 (regulates), Myb (regulates), Nfe2 (regulates)
- Erg: level 1 if Erg = 1 and Meis1 = 1; otherwise 0
   inputs: Erg (regulates), Meis1 (regulates)
- Ets1: level 1 if Notch = 1 and Tcf7 = 1 and Etv6 = 0; otherwise 0
   inputs: Etv6 (regulates), Notch (regulates), Tcf7 (regulates)
- Ets2: level 1 if Smarcc1 = 1 or Gfi1b = 1 or Fli1 = 1; otherwise 0
   inputs: Fli1 (regulates), Gfi1b (regulates), Smarcc1 (regulates)
- Etv6: level 1 if Smarcc1 = 1; otherwise 0
   inputs: Smarcc1 (regulates)
- Fli1: level 1 if Fli1 = 1 or Meis1 = 1; otherwise 0
   inputs: Fli1 (regulates), Meis1 (regulates)
- Gata1: level 1 if Gata1 = 1; otherwise 0
   inputs: Gata1 (regulates)
- Gata2: level 1 if Nfe2 = 1 or Bptf = 1 or Gfi1b = 1 or Meis1 = 1 or Cbfa2t3h = 1 or Pbx1 = 1 or Gata1 = 1; otherwise 0
   inputs: Bptf (regulates), Cbfa2t3h (regulates), Gata1 (regulates), Gfi1b (regulates), Meis1 (regulates), Nfe2 (regulates), Pbx1 (regulates)
- Gata3: level 1 if Gata3 = 1 and Myb = 0; otherwise 0
   inputs: Gata3 (regulates), Myb (regulates)
- Gfi1b: level 1 if Gata1 = 1 or Ets2 = 1 or Gata2 = 1 or Tal1 = 1; otherwise 0
   inputs: Ets2 (regulates), Gata1 (regulates), Gata2 (regulates), Tal1 (regulates)
- Hhex: level 1 if Nfe2 = 1; otherwise 0
   inputs: Nfe2 (regulates)
- Hoxa5: level 1 if Tcf7 = 1; otherwise 0
   inputs: Tcf7 (regulates)
- Hoxa9: level 1 if Ikzf1 = 1 and Meis1 = 1; otherwise 0
   inputs: Ikzf1 (regulates), Meis1 (regulates)
- Hoxb4: level 1 if Tcf7 = 1; otherwise 0
   inputs: Tcf7 (regulates)
- Ikzf1: level 1 if Smarcc1 = 1 or Bptf = 1 or Cbfa2t3h = 1 or Hoxa9 = 1; otherwise 0
   inputs: Bptf (regulates), Cbfa2t3h (regulates), Hoxa9 (regulates), Smarcc1 (regulates)
- Ldb1: level 1 if Smarcc1 = 1 or Myb = 1 or Lmo2 = 1 or Ikzf1 = 1; otherwise 0
   inputs: Ikzf1 (regulates), Lmo2 (regulates), Myb (regulates), Smarcc1 (regulates)
- Lmo2: level 1 if Bptf = 1 or Nfe2 = 1 or Lyl1 = 1 or Ldb1 = 1 or Meis1 = 1; otherwise 0
   inputs: Bptf (regulates), Ldb1 (regulates), Lyl1 (regulates), Meis1 (regulates), Nfe2 (regulates)
- Lyl1: level 1 if Smarcc1 = 1 or Nfe2 = 1 or Myb = 1 or Hoxa9 = 1 or Lmo2 = 1; otherwise 0
   inputs: Hoxa9 (regulates), Lmo2 (regulates), Myb (regulates), Nfe2 (regulates), Smarcc1 (regulates)
- Meis1: level 1 if Meis1 = 1 or Erg = 1; otherwise 0
   inputs: Erg (regulates), Meis1 (regulates)
- Mitf: level 1 if Fli1 = 1 and Mitf = 1; otherwise 0
   inputs: Fli1 (regulates), Mitf (regulates)
- Myb: level 1 if Gata1 = 1 and Gata3 = 0 or Gata1 = 1 and Nkx2pt3 = 0 or Runx1 = 1 and Gata3 = 0 or Runx1 = 1 and Nkx2pt3 = 0; otherwise 0
   inputs: Gata1 (regulates), Gata3 (regulates), Nkx2pt3 (regulates), Runx1 (regulates)
- Nfe2: level 1 if Bptf = 1 or Lyl1 = 1 or Fli1 = 1 or Myb = 1 or Lmo2 = 1 or Meis1 = 1 or Gata2 = 1 or Cbfa2t3h = 1 or Hhex = 1; otherwise 0
   inputs: Bptf (regulates), Cbfa2t3h (regulates), Fli1 (regulates), Gata2 (regulates), Hhex (regulates), Lmo2 (regulates), Lyl1 (regulates), Meis1 (regulates), Myb (regulates)
- Nkx2pt3: level 1 if Nkx2pt3 = 1 and Gata1 = 0; otherwise 0
   inputs: Gata1 (regulates), Nkx2pt3 (regulates)
- Notch: level 1 if Tcf7 = 1 or Ets1 = 1 and Gata2 = 0 or Ets1 = 1 and Nfe2 = 0 or Lmo2 = 1 and Nfe2 = 0 or Lmo2 = 1 and Gata2 = 0 and Gfi1b = 0; otherwise 0
   inputs: Ets1 (regulates), Gata2 (regulates), Gfi1b (regulates), Lmo2 (regulates), Nfe2 (regulates), Tcf7 (regulates)
- Pbx1: level 1 if Meis1 = 1; otherwise 0
   inputs: Meis1 (regulates)
- Prdm16: level 1 if Fli1 = 1 and Myb = 0; otherwise 0
   inputs: Fli1 (regulates), Myb (regulates)
- Runx1: level 1 if Fli1 = 1 or Myb = 1 or Meis1 = 1; otherwise 0
   inputs: Fli1 (regulates), Meis1 (regulates), Myb (regulates)
- Smarcc1: level 1 if Bptf = 1 or Lyl1 = 1 or Etv6 = 1 or Ldb1 = 1 or Ikzf1 = 1 or Fli1 = 1 or Myb = 1 or Ets2 = 1 or Gata1 = 1; otherwise 0
   inputs: Bptf (regulates), Ets2 (regulates), Etv6 (regulates), Fli1 (regulates), Gata1 (regulates), Ikzf1 (regulates), Ldb1 (regulates), Lyl1 (regulates), Myb (regulates)
- Tal1: level 1 if Lmo2 = 1 or Gata1 = 1 or Gfi1b = 1 or Gata2 = 1; otherwise 0
   inputs: Gata1 (regulates), Gata2 (regulates), Gfi1b (regulates), Lmo2 (regulates)
- Tcf7: level 1 if Notch = 1 and Ikzf1 = 0 or Hoxa5 = 1 and Ikzf1 = 0 or Nkx2pt3 = 1 and Ikzf1 = 0 or Gata3 = 1 and Ikzf1 = 0 or Hoxb4 = 1 and Ikzf1 = 0 or Ets1 = 1 and Ikzf1 = 0 or Gata1 = 1 and Ikzf1 = 0 or Gata1 = 1 and Hoxa5 = 1; otherwise 0
   inputs: Ets1 (regulates), Gata1 (regulates), Gata3 (regulates), Hoxa5 (regulates), Hoxb4 (regulates), Ikzf1 (regulates), Nkx2pt3 (regulates), Notch (regulates)